4-Hydroxy-2,2'-bipyrrole-5-methanol
KEGG compound C21568

Properties:
  Formula: C9H10N2O2
  Exact mass: 178.0742
  Mol weight: 178.19

Reactions:
  Pyrrolyl-2-carboxyl-S-[acyl-carrier protein] + Malonyl-CoA + L-Serine <=> 4-Hydroxy-2,2'-bipyrrole-5-methanol + CoA + Acyl-carrier protein + 2 CO2 + H2O (R11667)
  4-Hydroxy-2,2'-bipyrrole-5-methanol + NADP+ <=> 4-Hydroxy-2,2'-bipyrrole-5-carbaldehyde + NADPH + H+ (R11668)
  4-Hydroxy-2,2'-bipyrrole-5-methanol + NAD+ <=> 4-Hydroxy-2,2'-bipyrrole-5-carbaldehyde + NADH + H+ (R11669)

Pathways:
  Prodigiosin biosynthesis (map00333)
  Metabolic pathways (map01100)
  Biosynthesis of secondary metabolites (map01110)

Modules:
  Prodigiosin biosynthesis, L-proline => prodigiosin (M00837)
  Undecylprodigiosin biosynthesis, L-proline => undecylprodigiosin (M00838)

Cross-references:
  PubChem: 340076549
